Poxviridae core protein D2
KEGG ortholog K25983
Symbol: D2L

Functional classification:
KEGG Orthology (KO) > Brite Hierarchies > Viral protein families > Viral proteins
Viral proteins > dsDNA viruses > Poxviridae

References:
Niles EG et al. Nucleotide sequence and genetic map of the 16-kb vaccinia virus HindIII D fragment. Virology 153:96-112 (1986) PMID:3739227
Szajner P et al. A complex of seven vaccinia virus proteins conserved in all chordopoxviruses is required for the association of membranes and viroplasm to form immature virions. Virology 330:447-59 (2004) doi:10.1016/j.virol.2004.10.008
